MNXR205035: reaction in the MetaNetX namespace

Reaction: 1,2-Diacylglycerol-VLDL-Pool (MNXM1563734) + Fatty-Acid-VLDL-Pool (MNXM1563757) = triglyceride (MNXM1564104) + H2O (WATER)
Not balanced or not checked.
Compounds:
- 1,2-Diacylglycerol-VLDL-Pool (MNXM1563734; vmhM:M00241), C5H6O5*2, charge 0, SMILES [*]C(=O)OC[C@H](CO)OC([*])=O
- Fatty-Acid-VLDL-Pool (MNXM1563757; vmhM:M01820), CHO2*, charge 0, SMILES [*]C(=O)O
- triglyceride (MNXM1564104; vmhM:tag_hs), C6H5O6*3, charge 0, SMILES [*]C(=O)OCC(COC([*])=O)OC([*])=O
- H2O (WATER; mnx:WATER), H2O, charge 0, SMILES [H]O[H]

The same reaction in each source database:
- VMH HMR_0007: Water + triglyceride => 1,2-Diacylglycerol-VLDL-Pool + Fatty-Acid-VLDL-Pool
